PSTK (Homo sapiens): relations recorded in Comparative Toxicogenomics Database
Gene-to-gene relations here were derived automatically, often by joining two papers through a shared chemical. They need not mean that one gene acts on the other.

PSTK has its expression controlled by NOG [PMID 27188386]; PPARA [PMID 19710929].
PSTK has its state changed by AQP7 [PMID 11972053, 32406909]; AQP9 [PMID 11972053, 19341753, 32406909]; AS3MT [PMID 28537708, 32406909]; CTSL [PMID 23968587, 32406909]; GSTO1 [PMID 16930657, 32406909]; PNP [PMID 12928150, 19248796, 32406909]; SLCO1B1 [PMID 16479312, 32406909].
PSTK is affected by 17beta-estradiol [PMID 22574217]; 2,3,7,8-tetrachlorodibenzodioxine [PMID 19684285, 33387578]; N(alpha)-methyl-L-tryptophan [PMID 31054353]; all-trans-retinoic acid [PMID 33167477]; arsenite(3-) [PMID 32406909]; belinostat [PMID 27188386]; benzo[a]pyrene [PMID 27901495]; dicrotophos [PMID 28302478]; dorsomorphin [PMID 27188386]; entinostat [PMID 27188386]; methyl methanesulfonate [PMID 23649840]; pirinixic acid [PMID 19710929]; sodium arsenite [PMID 34032870]; sunitinib [PMID 31533062]; thapsigargin [PMID 29453283]; trichostatin A [PMID 24935251, 26272509, 27188386]; tunicamycin [PMID 29453283]; valproic acid [PMID 23179753, 24383497, 24935251, 25979313, 26272509, 27188386].
PSTK is in a complex with G3BP1.